Organism: Desulfovibrio vulgaris Hildenborough
Source: RegPrecise 3
Regulator type: Transcription factor
Size: 11 genes in 3 operons
Method: comparative genomics reconstruction; positions are relative to the first gene's start codon

Regulated operons:
- lldP2. Sites: TGTCCATTTTCTCGGACT at -399 (score 4.9); TGTCTGGAAAACCGTACG at -128 (score 4.2). Genes: lldP2 (DVU3284): L-lactate permease.
- lldP. Sites: AGTCCATTTTTTCAGACT at -402 (score 5); TGTCTGCAATGTCGGACA at -311 (score 4.9). Genes: lldP (DVU2451): L-lactate permease.
- por-lldP-glcD-glcF-pta-ackA-DVU3031-lldG-lldEF. Sites: CATCCGCTTTTTCAGACA at -390 (score 5.2); CGTCCACTTTTTCAGACA at -351 (score 5.2); AGTCCGCTTTTCAAGACA at -251 (score 5.1). Genes: por (DVU3025): Pyruvate-flavodoxin oxidoreductase (EC 1.2.7.-); lldP (DVU3026): L-lactate permease; glcD (DVU3027): Glycolate dehydrogenase (EC 1.1.99.14), subunit GlcD; glcF (DVU3028): Glycolate dehydrogenase (EC 1.1.99.14), iron-sulfur subunit GlcF; pta (DVU3029): Phosphate acetyltransferase (EC 2.3.1.8); ackA (DVU3030): Acetate kinase (EC 2.7.2.1); DVU3031: BioD-like N-terminal domain of phosphotransacetylase; lldG (DVU3032): L-lactate dehydrogenase, hypothetical protein subunit LldG; lldEF (DVU3033): L-lactate dehydrogenase, Fe-S oxidoreductase subunit LldE / L-lactate dehydrogenase, Iron-sulfur cluster-binding subunit LldF.

Regulon: DVU3023 regulon
Biological process: Lactate utilization
Effector: Lactate
Regulator family: Fis
Regulator locus tag: DVU3023
Regulog: DVU3023 - Desulfovibrionales
